Immune regulation by mtDNA in tumors cells
Mitochondria-targeted strategies in tumor immunity. Xudong Cheng, et al. Front Immunol. 2025;16(NA). PMC12611915, F4

Immune regulation by mtDNA in tumors cells. (A) Mitochondria can release mtDNA in response to external or endogenous stress. The released mtDNA triggers various pro-inflammatory signaling pathways through TLR9, cGAS-STING, or through the cytoplasmic inflammasome NLRP3. (B) mtDNA released by tumor cells is transferred to DC cells, stimulating the activation of the cGAS-STING pathway and leading to the release of type I interferons. (C) mtDNA released by tumor cells is transferred to DC cells, stimulating the activation of the cGAS-STING pathway and leading to the release of type I interferons, inducing immunosuppressive M2 phenotype macrophages. (D) mtDNA released by tumor cells is transferred to T cells, stimulating the cGAS-STING pathway and leading to the release of type I interferons

Text mining of the figure suggests these Homo sapiens genes: TLR9, CGAS, NLRP3
